MntR regulon
Streptococcus agalactiae 2603V/R, RegPrecise 3

Biological process: Manganese homeostasis
Effector: Manganese ion, (Mn2+)
Regulator family: DtxR
Regulator locus tag: SAG1534
Regulog: MntR - Streptococcaceae
Regulator type: Transcription factor
Regulation mode: repressor
Size: 10 genes in 4 operons
Method: comparative genomics reconstruction; positions are relative to the first gene's start codon

Regulated operons:
- nikA-nikB-nikC-nikD-nikE. Sites: CTAATTAAGTTTGCTTAAAAAA at -56 (score 5.2); ATAATTAACTAAACTTAAAAGA at -34 (score 5.2). Genes: nikA (SAG1518): Nickel ABC transporter, substrate-binding protein; nikB (SAG1517): Nickel ABC transporter, permease protein 1; nikC (SAG1516): Nickel ABC transporter, permease protein 2; nikD (SAG1515): Nickel ABC transporter, ATP-binding protein 1; nikE (SAG1514): Nickel ABC transporter, ATP-binding protein 2.
- mntH. Site: ATTATTAAGTAGCGTTAATTTT at -85 (score 5.5). Genes: mntH (SAG0745): Manganese transport protein MntH.
- mntR. Sites: AAAATTAATATAAGTTATGTAT at -151 (score 5.1); TAAATTAAGTTAACTTAATTTT at -129 (score 6.2). Genes: mntR (SAG1534): Manganese homeostasis transcriptional regulator MntR, DtxR family.
- mntA-mntB-mntC. Site: AAAATTAAGTTAACTTAATTTA at -59 (score 6.3). Genes: mntA (SAG1533): Manganese ABC transporter, substrate-binding protein; mntB (SAG1532): Manganese ABC transporter, ATP-binding protein; mntC (SAG1531): Manganese ABC transporter, permease protein.
